A biosynthetic gene cluster
Organism: Streptomyces cattleya NRRL 8057 = DSM 46488 (NCBI taxon 1003195)
Biosynthetic class: other
Locus: CP003229.1, positions 685172-686566. Evidence linking the locus to the compound: Knock-out studies
Annotation: completeness unknown, quality questionable, entry retired (Missing gene annotations).

References: PMID 30867596

This cluster makes β-ethynylserine (MIBiG BGC0002299).

Compounds
- β-ethynylserine: SMILES C#C[C@@H](O)[C@H](N)C(=O)O; database ids npatlas:NPA032759